Reaction: H2O + t-Butyloxycarbonyl-Phe-Ser-Arg-4-methylcoumarin-7-ylamide <-> t-Butyloxycarbonyl-Phe-Ser-Arg + 7-Amino-4-methylcoumarin (SABIO-RK)

Dermatophagoides pteronyssinus: Serine endopeptidases (EC 3.4.21).
  - t-Butyloxycarbonyl-Phe-Ser-Arg-4-methylcoumarin-7-ylamide + H2O => 7-Amino-4-methylcoumarin + t-Butyloxycarbonyl-Phe-Ser-Arg; recombinant; pH 8.5, 37 °C; kcat 9.9 ± 0.3 s^-1, concentration(unknown compound) 3.25e-10 M, Km(t-Butyloxycarbonyl-Phe-Ser-Arg-4-methylcoumarin-7-ylamide) 1.1e-05 ± 1e-06 M, kcat/Km(t-Butyloxycarbonyl-Phe-Ser-Arg-4-methylcoumarin-7-ylamide) 9e-05 ± 9e-06 M^-1 s^-1, concentration(t-Butyloxycarbonyl-Phe-Ser-Arg-4-methylcoumarin-7-ylamide) 0 to 0.0003 M